IGLV1-44: pathway-derived functional interactions
Reactome functional interaction network. Organism: Homo sapiens.

- IGLV1-44 acts on [catalysis, same complex, shared input] VAV2, VAV3.
- IGLV1-44 acts on [catalysis] C2, C4A, C4B, GAB2, GRAP2, ITK, LAT, LAT2, LCP2, PRKCQ, RAC1, SHC1, TEC.
- IGLV1-44 acts on and is acted on by [activation, catalysis, same complex, shared input] C1QA, C1QB, C1QC.
- IGLV1-44 acts on and is acted on by [catalysis, same complex, shared input] BLNK, BTK, CD247, CD3G, CD79A, CD79B, FCGR1A, FCGR2A, FCGR3A, GRB2, IGHD, IGHG1, IGHG2, IGHG3, IGHG4, IGHM, IGHV, IGHV1-2, IGHV1-46, IGHV1-69, IGHV2-5, IGHV2-70, IGHV3-11, IGHV3-13, IGHV3-23, IGHV3-30, IGHV3-33, IGHV3-48, IGHV3-53, IGHV3-7, IGHV3-9, IGHV4-34, IGHV4-39, IGHV4-59, IGHV7-81, IGLC1, IGLC2, IGLC3, IGLC6, IGLC7, NCK1, PLCG1, PLCG2, SH3KBP1, SOS1, VAV1.
- IGLV1-44 acts on and is acted on by [catalysis, shared input] IGKC, IGKV1-12, IGKV1-16, IGKV1-17, IGKV1-33, IGKV1-39, IGKV1-5, IGKV1D-12, IGKV1D-16, IGKV2-29, IGKV2-30, IGKV2D-28, IGKV2D-30, IGKV2D-40, IGKV3-11, IGKV3-15, IGKV3-20, IGKV3D-20, IGKV4-1, IGKV5-2, IGLV, IGLV1-40, IGLV1-47, IGLV1-51, IGLV2-11, IGLV2-14, IGLV2-23, IGLV2-8, IGLV3-1, IGLV3-19, IGLV3-21, IGLV3-25, IGLV3-27, IGLV6-57, IGLV7-43, V1-11, V1-13, V1-16, V1-20, V1-3, V1-5, V1-7, V1-9, V2-11, V2-15, V2-17, V2-19, V2-8, V3-2, V3-3, V3-4, V4-1, V4-2, V4-6, V5-1, V5-4, V5-6.
- IGLV1-44 inhibits (-) and is acted on by [catalysis, inhibition, same complex] LYN.
- IGLV1-44 inhibits (-) and is acted on by [catalysis, inhibition] BLK, FYN.
- IGLV1-44 is acted on by [activation] CRP.
- IGLV1-44 is acted on by [catalysis, inhibition, same complex, shared input] SYK.
- IGLV1-44 is acted on by [catalysis] FGR, HCK, SRC, YES1.
- IGLV1-44 is functionally linked, without direction, to [same complex, same reaction, shared input] CD22, PTPN6.
- IGLV1-44 is functionally linked, without direction, to [same complex, shared input] CRK, DOCK1, ELMO1, ELMO2, FCAMR, FCER1A, FCER1G, FCGR2B, MS4A2, PIK3CA, PIK3CB, PIK3R1, PIK3R2, SERPING1.
- IGLV1-44 is functionally linked, without direction, to [same complex] AMBP, C1R, C1S, IGHA1, IGHA2, IGHE, JCHAIN.
- IGLV1-44 is functionally linked, without direction, to [shared input] ACTR2, ACTR3, ARPC1A, ARPC1B, ARPC2, ARPC3, ARPC4, ARPC5, MYH2, MYO1C.